Schematic diagram for the inhibitory mechanism of CYC116 in mast cell activation
An Anti-Cancer Drug Candidate CYC116 Suppresses Type I Hypersensitive Immune Responses through the Inhibition of Fyn Kinase in Mast Cells. Young Hwan Park, et al. Biomol Ther (Seoul). 2019 May;27(3):311-317. PMC6513188, F8

A schematic diagram for the inhibitory mechanism of CYC116 in mast cell activation. CYC116 directly inhibits Fyn kinase in mast cell signaling pathway stimulated by antigen.

Possible Homo sapiens genes, matched automatically to the figure's text: SYK, FYN, LAT, PLCG1
Possible Mus musculus genes, matched automatically to the figure's text: Syk, Fyn, Lat, Plcg1
